An enzyme class
Reactions measured:
- ATP + Coenzyme A + 3-Hydroxybenzoate <-> Diphosphate + AMP + 3-Hydroxybenzoyl-CoA

EC 6.2.1.37, 3-hydroxybenzoate---CoA ligase (SABIO-RK enzyme)
Other names: 3-hydroxybenzoate:CoA ligase (AMP-forming); 3-hydroxybenzoyl-CoA synthetase; 3-hydroxybenzoate---coenzyme A ligase (AMP-forming); 3-hydroxybenzoyl coenzyme A synthetase; 3-hydroxybenzoyl-CoA ligase
Class: Ligases > Forming carbon-sulfur bonds > Acid--thiol ligases